Biotransformation rule bt0406: Sulfonyl chloride -> Sulfonate (EAWAG-BBD)

Aerobic Likelihood: Very likely
EAWAG-BBD Reaction(s):
spontaneous